MNXR135000: TRANS-RXNAVI-26524.ce.brachyexp.CPD-3683_CPD-3683

Reaction: PMF (MNXM01) [side 1] + 2-amino-2-deoxy-D-mannopyranose (MNXM48556) [side 1] = PMF (MNXM01) [side 2] + 2-amino-2-deoxy-D-mannopyranose (MNXM48556) [side 2]
Mass and charge balanced. Transport between compartments.
Compounds:
- PMF (MNXM01; mnx:PMF), H, charge 1, SMILES [H+]
- 2-amino-2-deoxy-D-mannopyranose (MNXM48556; chebi:62325), C6H13NO5, charge 0, SMILES N[C@@H]1C(O)O[C@H](CO)[C@@H](O)[C@@H]1O

The same reaction in each source database:
- ModelSEED rxn05714 (TRANS-RXNAVI-26524.ce.brachyexp.CPD-3683_CPD-3683; D-Mannosamine transport in via proton symport): H+ [outside] + D-Mannosamine [outside] = H+ [inside] + D-Mannosamine [inside]
